MNXR95390: Acyl-Coenzyme A oxidase 2, branched chain

Reaction: (25S)-3alpha,7alpha,12alpha-trihydroxy-5beta-cholestan-26-oyl-CoA (MNXM1103883) + FADH2 (MNXM1105762) + 6 H(+) (MNXM1) + O2 (MNXM735438) = 3alpha,7alpha,12alpha-trihydroxy-5beta-cholest-24-en-26-oyl-CoA (MNXM1103943) + FAD (MNXM1364149) + 2 H2O (WATER)
Mass and charge balanced.
Compounds:
- (25S)-3alpha,7alpha,12alpha-trihydroxy-5beta-cholestan-26-oyl-CoA (MNXM1103883; chebi:77251), C48H76N7O20P3S, charge -4, SMILES C[C@H](CCC[C@H](C)C(=O)SCCNC(=O)CCNC(=O)[C@H](O)C(C)(C)COP(=O)([O-])OP(=O)([O-])OC[C@H]1O[C@@H](N2C=NC3=C2N=CN=C3N)[C@H](O)[C@@H]1OP(=O)([O-])[O-])[C@H]1CC[C@H]2[C@@H]3[C@H](O)C[C@@H]4C[C@H](O)CC[C@]4(C)[C@H]3C[C@H](O)[C@]12C
- FADH2 (MNXM1105762; chebi:58307), C27H33N9O15P2, charge -2, SMILES CC1=CC2=C(C=C1C)N(C[C@H](O)[C@H](O)[C@H](O)COP(=O)([O-])OP(=O)([O-])OC[C@H]1O[C@@H](N3C=NC4=C3N=CN=C4N)[C@H](O)[C@@H]1O)C1=C(N2)C(=O)NC(=O)N1
- H(+) (MNXM1; mnx:PROTON), H, charge 1, SMILES [H+]
- O2 (MNXM735438; chebi:15379), O2, charge 0, SMILES O=O
- 3alpha,7alpha,12alpha-trihydroxy-5beta-cholest-24-en-26-oyl-CoA (MNXM1103943; chebi:27505), C48H78N7O20P3S, charge 0, SMILES CC(=CCC[C@@H](C)[C@H]1CC[C@H]2[C@@H]3[C@H](O)C[C@@H]4C[C@H](O)CC[C@]4(C)[C@H]3C[C@H](O)[C@]12C)C(=O)SCCNC(=O)CCNC(=O)[C@H](O)C(C)(C)COP(=O)(O)OP(=O)(O)OC[C@H]1O[C@@H](N2C=NC3=C2N=CN=C3N)[C@H](O)[C@@H]1OP(=O)(O)O
- FAD (MNXM1364149; chebi:57692), C27H33N9O15P2, charge 0, SMILES CC1=CC2=C(C=C1C)N(C[C@H](O)[C@H](O)[C@H](O)COP(=O)(O)OP(=O)(O)OC[C@H]1O[C@@H](N3C=NC4=C3N=CN=C4N)[C@H](O)[C@@H]1O)C1=NC(=O)NC(=O)C1=N2
- H2O (WATER; mnx:WATER), H2O, charge 0, SMILES [H]O[H]

The same reaction in each source database:
- BiGG ACOX2x (Acyl-Coenzyme A oxidase 2, branched chain): 2 H2O H2O + 3alpha,7alpha,12alpha-Trihydroxy-5beta-cholest-24-enoyl-CoA + Flavin adenine dinucleotide oxidized = O2 O2 + 3alpha,7alpha,12alpha-Trihydroxy-5beta-cholestanoyl-CoA(S) + Flavin adenine dinucleotide reduced
